A KEGG ortholog group

## Reactions catalysed
Arachidonate + Oxygen <=> 8(R)-HPETE (R01594)

## Pathways
Arachidonic acid metabolism (map00590)

## Functional classification
Enzymes > 1. Oxidoreductases > 1.13  Acting on single donors with incorporation of molecular oxygen (oxygenases) > 1.13.11  With incorporation of two atoms of oxygen > 1.13.11.40  arachidonate 8-lipoxygenase

This ortholog is arachidonate 8-lipoxygenase / allene oxide synthase.
KEGG ortholog K26082
Symbol: AOS
EC: 1.13.11.40, 4.2.1.-

## Cross-references
GO: 0047677

## References
Koljak R et al. Identification of a naturally occurring peroxidase-lipoxygenase fusion protein. Science 277:1994-6 (1997) PMID:9302294
